MNXR153470: reaction in the MetaNetX namespace

Reaction: H2 (MNXM1108018) + Coenzyme ferredoxin 420-2 (oxidized) (MNXM735034) = Coenzyme ferredoxin 420-2 (reduced) (MNXM89983)
Not balanced or not checked.
Compounds:
- H2 (MNXM1108018; chebi:18276), H2, charge 0, SMILES [H][H]
- Coenzyme ferredoxin 420-2 (oxidized) (MNXM735034; biggM:f420_2)
- Coenzyme ferredoxin 420-2 (reduced) (MNXM89983; biggM:f420_2h2)

The same reaction in each source database:
- BiGG F4RHi: Coenzyme ferredoxin 420-2 (reduced) = Hydrogen + Coenzyme ferredoxin 420-2 (oxidized)
